# ACLY (ATP-citrate synthase, P53396), Homo sapiens

Lipid metabolism enzyme curated in SwissLipids (SLP:000000779). Curated reactions: 1.

- phosphate + oxaloacetate + acetyl-CoA + ADP <= CoA + citrate + ATP [RHEA:21162]